Automatic matches of the figure's words to Mus musculus gene names (unchecked): ac, E2f1, Hdac1, Hdac2

Caption: A schematic representation of the E2F1 transcription level regulated by the interaction between HRP‐3 and HDAC 1/2 and the associated cell cycle changes
Paper: A novel function of HRP‐3 in regulating cell cycle progression via the HDAC–E2F1–Cyclin E pathway in lung cancer. Hong Shik Yun, et al. Cancer Sci. 2022 Jan;113(1):145-155. PMC8748221, F7
Pathway figure: Novel function of HRP‐3 in regulating cell cycle progression via the HDAC–E2F1–Cyclin E pathway in lung cancer
